Etiocholanolone
Rattus norvegicus, Comparative Toxicogenomics Database, MeSH D005043

Interactions in context:
- UGT2B protein results in increased glucuronidation of Etiocholanolone (PMID 2429951)
